Regulator: RBKS
Type: protein
Organism: Homo sapiens
Identifier: Q9H477
Protein name: Ribokinase

Targets:
- RBKS up-regulates the quantity of D-ribofuranose 5-phosphate(2-) (small molecule) by chemical modification. PMID 25749547
- RBKS down-regulates the quantity of D-ribofuranose (small molecule) by chemical modification. PMID 25749547